Pathway: adenosylcobalamin biosynthesis
Organism: Escherichia coli (strain UTI89 / UPEC)

Class: Cofactor biosynthesis

Sub-pathway: precorrin-2 from uroporphyrinogen III
Step 1 of 1: Siroheme synthase, gene cysG (UTI89_C3872), UniProt Q1R5R3, EC 2.1.1.107, 1.3.1.76, 4.99.1.4
  uroporphyrinogen III + 2 S-adenosyl-L-methionine = precorrin-2 + 2 S-adenosyl-L-homocysteine + H(+) [RHEA:32459]
  precorrin-2 + NAD(+) = sirohydrochlorin + NADH + 2 H(+) [RHEA:15613]
  siroheme + 2 H(+) = sirohydrochlorin + Fe(2+) [RHEA:24360]
  Evidence for the pathway: by sequence model

Sub-pathway: sirohydrochlorin from precorrin-2
Step 1 of 1: Siroheme synthase, gene cysG (UTI89_C3872), UniProt Q1R5R3, EC 2.1.1.107, 1.3.1.76, 4.99.1.4
  uroporphyrinogen III + 2 S-adenosyl-L-methionine = precorrin-2 + 2 S-adenosyl-L-homocysteine + H(+) [RHEA:32459]
  precorrin-2 + NAD(+) = sirohydrochlorin + NADH + 2 H(+) [RHEA:15613]
  siroheme + 2 H(+) = sirohydrochlorin + Fe(2+) [RHEA:24360]
  Function: Multifunctional enzyme that catalyzes the SAM-dependent methylations of uroporphyrinogen III at position C-2 and C-7 to form precorrin-2 via precorrin-1. Then it catalyzes the NAD-dependent ring dehydrogenation of precorrin-2 to yield sirohydrochlorin. Finally, it catalyzes the ferrochelation of sirohydrochlorin to yield siroheme.
  Evidence for the pathway: by sequence model
